BRPF1 (bromodomain and PHD finger containing, 1)
Signalling relations curated in SPIKE. Organism: Homo sapiens.

Member of: ING5-MYST3 (complex); ING6-MYST4 (complex)